microRNA: cel-miR-786-3p
Species: Caenorhabditis elegans
Database: miRTarBase
Content: experimentally tested microRNA to target interactions; genes are those of the organism named

Weak evidence from qRT-PCR, PMID 23141108 (1):
elo-2
